Reaction: (2R)-hydroxy-3-methylpentanoate (MNXM1106963) + ATP (MNXM3) + ACP (MNXM740696) = diphosphate (MNXM11) + an R-2-hydroxy-3-methylpentanoyl-[acp] (MNXM148497) + AMP (MNXM728294)
Not balanced or not checked.
Compounds:
- (2R)-hydroxy-3-methylpentanoate (MNXM1106963; chebi:232388), C6H11O3, charge -1, SMILES CCC(C)[C@@H](O)C(=O)[O-]
- ATP (MNXM3; chebi:30616), C10H12N5O13P3, charge -4, SMILES NC1=NC=NC2=C1N=CN2[C@@H]1O[C@H](COP(=O)([O-])OP(=O)([O-])OP(=O)([O-])[O-])[C@@H](O)[C@H]1O
- ACP (MNXM740696; seedM:cpd11493)
- diphosphate (MNXM11; chebi:33019), HO7P2, charge -3, SMILES [H]OP(=O)([O-])OP(=O)([O-])[O-]
- an R-2-hydroxy-3-methylpentanoyl-[acp] (MNXM148497; metacycM:CPD-17916), C20H35N3O10PS*2, charge -1, SMILES [*]N[C@@H](COP(=O)([O-])OCC(C)(C)[C@@H](O)C(=O)NCCC(=O)NCCSC(=O)[C@H](O)C(C)CC)C([*])=O
- AMP (MNXM728294; chebi:456215), C10H12N5O7P, charge -2, SMILES NC1=NC=NC2=C1N=CN2[C@@H]1O[C@H](COP(=O)([O-])[O-])[C@@H](O)[C@H]1O

The same reaction in each source database:
- ModelSEED: ATP + ACP + 2-hydroxy-3-methyl-valeric acid = PPi + AMP + CPD-17916

Names: aureobasidin A synthetase

Source identifiers: ModelSEED rxn44008
MetaNetX MNXR185481
